Organism: Homo sapiens
Source: OmniPath curated transcription factor targets

Targets, with the resources that list them (1):
- SLC13A4 (solute carrier family 13 member 4): CollecTRI, DoRothEA, ExTRI, NTNU.Curated, TRRUST; PMID 23485456

Transcription factor: KLF7 (KLF transcription factor 7)
